Type I and III Interferons in COVID-19
Roles of Type I and III Interferons in COVID-19. Hojun Choi, et al. Yonsei Med J. 2021 May 1;62(5):381-390. PMC8084697, F1

Innate immune recognition of viral infection and evasion mechanisms by SARS-CoV-2. Viral infection is sensed by various innate immune receptors, including cytoplasmic RNA sensors (RIG-I and MDA5) and TLRs (TLR3, TLR4, TLR7, and TLR8). Upon recognition, proinflammatory genes and IFNs are upregulated by transcription factors, NF-κB, and IRF3. The secreted type I (IFN-α and -β) and III (IFN-λ) IFNs bind to IFNα/β receptor and IFNλ receptor, respectively, which activate the JAK-STAT signaling pathway to upregulate ISG expression. SARS-CoV-2 proteins that have been reported to interfere with IFN responses are indicated. SARS-CoV-2, severe acute respiratory syndrome coronavirus 2; TLR, Toll-like receptor; IFN, interferon; NF-κB, nuclear factor-κB; IRF3, interferon regulatory factor 3; JAK-STAT, Janus kinase-signal transducer and activator of transcription; ISG, IFN-stimulated genes.

Candidate Homo sapiens genes, from OCR of the figure and alias matching: ACE2, TLR3, TLR7, TLR8, TLR4, MYD88, MAVS, TRAF3, TBK1, IRF3, JAK1, STAT1, TYK2, STAT2, IRF9, RSAD2, ISG15
Candidate Mus musculus genes, from OCR of the figure and alias matching: Ace2, Tlr3, Tlr7, Tlr8, Tlr4, Myd88, Mavs, Traf3, Tbk1, Irf3, Ifna, Jak1, Stat1, Tyk2, Stat2, Irf9, Rsad2, Isg15
